PELI3
Organism: Homo sapiens
Identifier: Q8N2H9
Protein name: E3 ubiquitin-protein ligase pellino homolog 3

Regulation collected from pathway and interaction resources:
IRAK1 (Interleukin-1 receptor-associated kinase 1) activates PELI3 [HINT, HPRD, InnateDB, PhosphoPoint, SIGNOR, SPIKE; PMID 12874243, 16884718, 17997719, 19081057, 17675297, 18326498, 17145710]
MAP3K14 (Mitogen-activated protein kinase kinase kinase 14) acts on PELI3 [HPRD, PhosphoPoint, SPIKE; PMID 12874243, 17145710]
MAP3K7 (Mitogen-activated protein kinase kinase kinase 7) acts on PELI3 [HPRD, PhosphoPoint, SPIKE; PMID 12874243, 17145710]

Intercellular roles and location: intracellular